Reaction catalysed:
- (E)-caffeoyl-CoA + putrescine = N-caffeoylputrescine + CoA + H(+)
Rhea reactions: (E)-caffeoyl-CoA + putrescine = N-caffeoylputrescine + CoA + H(+) (RHEA:12436)

This is EC 2.3.1.138, putrescine N-hydroxycinnamoyltransferase.
Class: Transferases (EC 2.-.-.-) > Acyltransferases (EC 2.3.-.-) > Transferring groups other than amino-acyl groups (EC 2.3.1.-)
Comments:
- Feruloyl-CoA, cinnamoyl-CoA and sinapoyl-CoA can also act as donors, more slowly.
